One subsystem of Ecoli-GEM, a genome-scale metabolic model of Escherichia coli str. K-12 substr. MG1655: 29 reactions and 25 genes.

1. Phosphoribosylaminoimidazole carboxylase (mutase rxn), EC 5.4.99.18
   5-amino-1-(5-phospho-D-ribosyl)imidazole-4-carboxylate ⇌ 5-phosphoribosyl-5-carboxyaminoimidazole  (cytosol)
   Genes: purE

2. Aspartate carbamoyltransferase, EC 2.1.3.2
   L-Aspartate + Carbamoyl phosphate → N-Carbamoyl-L-aspartate + H+ + Phosphate  (cytosol)
   Genes: (pyrI and pyrB) or pyrB

3. Dihydroorotase, EC 3.5.2.3
   (S)-Dihydroorotate + H2O ⇌ N-Carbamoyl-L-aspartate + H+  (cytosol)
   Genes: pyrC

4. CTP synthase (glutamine), EC 6.3.4.2
   ATP + L-Glutamine + H2O + UTP → ADP + CTP + L-Glutamate + 2 H+ + Phosphate  (cytosol)
   Genes: pyrG

5. Dihydoorotic acid dehydrogenase (quinone8)
   (S)-Dihydroorotate + Ubiquinone-8 → Orotate + Ubiquinol-8  (cytosol)
   Genes: pyrD

6. Orotate phosphoribosyltransferase, EC 2.4.2.10
   Orotidine 5'-phosphate + Diphosphate ⇌ Orotate + 5-Phospho-alpha-D-ribose 1-diphosphate  (cytosol)
   Genes: pyrE

7. Glutamine phosphoribosyldiphosphate amidotransferase, EC 2.4.2.14
   L-Glutamine + H2O + 5-Phospho-alpha-D-ribose 1-diphosphate → L-Glutamate + Diphosphate + 5-Phospho-beta-D-ribosylamine  (cytosol)
   Genes: purF

8. Phosphoribosylglycinamide synthase, EC 6.3.4.13
   ATP + Glycine + 5-Phospho-beta-D-ribosylamine ⇌ ADP + N1-(5-Phospho-D-ribosyl)glycinamide + H+ + Phosphate  (cytosol)
   Genes: purD

9. Phosphoribosylglycinamide formyltransferase, EC 2.1.2.2
   10-Formyltetrahydrofolate + N1-(5-Phospho-D-ribosyl)glycinamide ⇌ N2-Formyl-N1-(5-phospho-D-ribosyl)glycinamide + H+ + 5,6,7,8-Tetrahydrofolate  (cytosol)
   Genes: purN

10. Phosphoribosylformylglycinamidine synthase, EC 6.3.5.3
   ATP + N2-Formyl-N1-(5-phospho-D-ribosyl)glycinamide + L-Glutamine + H2O → ADP + 2-(Formamido)-N1-(5-phospho-D-ribosyl)acetamidine + L-Glutamate + H+ + Phosphate  (cytosol)
   Genes: purL

11. Phosphoribosylaminoimidazole synthase, EC 6.3.3.1
   ATP + 2-(Formamido)-N1-(5-phospho-D-ribosyl)acetamidine → ADP + 5-amino-1-(5-phospho-D-ribosyl)imidazole + 2 H+ + Phosphate  (cytosol)
   Genes: purM

12. Phosphoribosylaminoimidazole carboxylase, EC 6.3.4.18
   5-amino-1-(5-phospho-D-ribosyl)imidazole + ATP + Bicarbonate → 5-phosphoribosyl-5-carboxyaminoimidazole + ADP + H+ + Phosphate  (cytosol)
   Genes: purK

13. Phosphoribosylaminoimidazolecarboxamide formyltransferase, EC 2.1.2.3
   10-Formyltetrahydrofolate + 5-Amino-1-(5-Phospho-D-ribosyl)imidazole-4-carboxamide ⇌ 5-Formamido-1-(5-phospho-D-ribosyl)imidazole-4-carboxamide + 5,6,7,8-Tetrahydrofolate  (cytosol)
   Genes: purH

14. IMP cyclohydrolase, EC 2.1.2.3, 3.5.4.10
   H2O + IMP ⇌ 5-Formamido-1-(5-phospho-D-ribosyl)imidazole-4-carboxamide  (cytosol)
   Genes: purH

15. GAR transformylase-T, EC 2.1.2.-
   ATP + Formate + N1-(5-Phospho-D-ribosyl)glycinamide → ADP + N2-Formyl-N1-(5-phospho-D-ribosyl)glycinamide + H+ + Phosphate  (cytosol)
   Genes: purT

16. Dihydroorotic acid (menaquinone-8)
   (S)-Dihydroorotate + Menaquinone 8 → Menaquinol 8 + Orotate  (cytosol)
   Genes: pyrD

17. Orotidine-5'-phosphate decarboxylase, EC 4.1.1.23
   H+ + Orotidine 5'-phosphate → CO2 + UMP  (cytosol)
   Genes: pyrF

18. Purine Nucleoside Phorphoramidase
   GMP-N-?-(N-?-acetyl lysine methyl ester) 5'-phosphoramidate + H2O → GMP + N-?-acetyl lysine methyl ester  (cytosol)
   Genes: hinT

19. GMP reductase, EC 1.7.1.7
   GMP + 2 H+ + Nicotinamide adenine dinucleotide phosphate - reduced → IMP + Nicotinamide adenine dinucleotide phosphate + Ammonium  (cytosol)
   Genes: guaC

20. Adenylosuccinate synthase, EC 6.3.4.4
   L-Aspartate + GTP + IMP → N6-(1,2-Dicarboxyethyl)-AMP + GDP + 2 H+ + Phosphate  (cytosol)
   Genes: purA

21. Adenylsuccinate lyase, EC 4.3.2.2
   N6-(1,2-Dicarboxyethyl)-AMP ⇌ AMP + Fumarate  (cytosol)
   Genes: purB

22. Adenylosuccinate lyase, EC 4.3.2.2
   (S)-2-[5-Amino-1-(5-phospho-D-ribosyl)imidazole-4-carboxamido]succinate ⇌ 5-Amino-1-(5-Phospho-D-ribosyl)imidazole-4-carboxamide + Fumarate  (cytosol)
   Genes: purB

23. Fumarate dependent DHORD, EC 1.3.98.1
   (S)-Dihydroorotate + Fumarate → Orotate + Succinate  (cytosol)

24. IMP dehydrogenase, EC 1.1.1.205
   H2O + IMP + Nicotinamide adenine dinucleotide → H+ + Nicotinamide adenine dinucleotide - reduced + Xanthosine 5'-phosphate  (cytosol)
   Genes: guaB

25. GMP synthase, EC 6.3.5.2
   ATP + Ammonium + Xanthosine 5'-phosphate → AMP + GMP + 2 H+ + Diphosphate  (cytosol)
   Genes: guaA

26. GMP synthase, EC 6.3.5.2
   ATP + L-Glutamine + H2O + Xanthosine 5'-phosphate → AMP + L-Glutamate + GMP + 2 H+ + Diphosphate  (cytosol)
   Genes: guaA

27. Phosphoribosylaminoimidazolesuccinocarboxamide synthase, EC 6.3.2.6
   5-amino-1-(5-phospho-D-ribosyl)imidazole-4-carboxylate + L-Aspartate + ATP → (S)-2-[5-Amino-1-(5-phospho-D-ribosyl)imidazole-4-carboxamido]succinate + ADP + H+ + Phosphate  (cytosol)
   Genes: purC

28. Pseudouridine kinase
   ATP + Pseudouridine → ADP + H+ + Pseudouridine 5 phosphate  (cytosol)
   Genes: psuK

29. YUMP synthetase
   Alpha-D-Ribose 5-phosphate + Uracil ⇌ H2O + Pseudouridine 5 phosphate  (cytosol)
   Genes: psuG

Subsystem: Purine and Pyrimidine Biosynthesis